Chikuyosekkoto
KEGG drug D10043

Properties
Component: (Lophatherum gracile herb | Phyllostachys leaf), Gypsum, Pinellia tuber, Ophiopogon tuber, Ginseng, Glycyrrhiza, Brown rice

Efficacy
Antipyretic, Antitussive, Expectorant

Classification
Risk category of Japanese OTC drugs > Second-class OTC drugs > TCM formulas > Chikuyosekkoto
Traditional Chinese Medicine in Japan > Formulas > Formulas for clearing heat > Formulas for clearing heat
Traditional Chinese Medicine in Japan > Formulas > Formulas for dampness > Cough suppressant and expectorant formulas

Cross-references
PubChem: 135626763
